RASSF6 (Homo sapiens): relations recorded in Comparative Toxicogenomics Database
Pathway Commons computed the links between genes from records about chemicals. Many just mean that two genes share a chemical or a treatment in the cited papers.

RASSF6 has its expression controlled by NOG [PMID 27188386]; TGFB1 [PMID 30165855].
RASSF6 is affected by 17beta-estradiol [PMID 30165855]; 2,3,7,8-tetrachlorodibenzodioxine [PMID 22298810]; 8-Br-cAMP [PMID 22079614]; Arsenic [PMID 25304211]; CGP 52608 [PMID 28238834]; Copper [PMID 20971185]; N(alpha)-methyl-L-tryptophan [PMID 31054353]; O-methyleugenol [PMID 32234424]; S-(1,2-dichlorovinyl)-L-cysteine [PMID 35811015]; aflatoxin B1 [PMID 27153756]; benzo[a]pyrene [PMID 22316170, 27901495]; bisphenol A [PMID 29718440, 34585602]; cyclosporin A [PMID 20106945, 27989131]; dorsomorphin [PMID 27188386]; lipopolysaccharide [PMID 35811015]; mercury dibromide [PMID 26272509, 27188386]; nickel atom [PMID 24768652, 25583101]; panobinostat [PMID 27188386]; paracetamol [PMID 29067470]; perfluorooctanoic acid [PMID 36326898]; phenylmercury acetate [PMID 26272509, 27188386]; tamibarotene [PMID 17229644]; trichostatin A [PMID 24935251]; valproic acid [PMID 24383497, 24935251, 26272509, 27188386, 28001369, 29154799].
RASSF6 is in a complex with RORA.